Relations between molecules in a Homo sapiens pathway from HumanCyc.
The pairs below are inferred automatically from reactions and complexes. Any citations are for those, not for the pair itself.

GLO1 catalyses a step that precedes the step catalysed by HAGH [PMID 7684374, 8449929, 8550579, 9705294, 10508780, 15117945].
HAGH catalyses a step that precedes the step catalysed by GLO1.
Each of methylglyoxal, glutathionate(1-) is consumed under control of GLO1 [PMID 7684374, 8449929, 9705294].
(R)-S-lactoylglutathionate(1-) is consumed under control of HAGH [PMID 8550579, 10508780, 15117945].
(R)-lactate is used to produce pyruvate [PMID 11955284, 12127981].
Each of methylglyoxal, glutathionate(1-) is used to produce (R)-S-lactoylglutathionate(1-) [PMID 7684374, 8449929, 9705294].
(R)-S-lactoylglutathionate(1-) is used to produce (R)-lactate [PMID 8550579, 10508780, 15117945]; glutathionate(1-) [PMID 8550579, 15117945].
GLO1 controls production of (R)-S-lactoylglutathionate(1-) [PMID 7684374, 8449929, 9705294].
HAGH controls production of (R)-lactate [PMID 8550579, 10508780, 15117945]; glutathionate(1-) [PMID 8550579, 15117945].
methylglyoxal reacts with glutathionate(1-) [PMID 7684374, 8449929, 9705294].

Genes (2): GLO1, HAGH
Small molecules (5): (R)-S-lactoylglutathionate(1-); (R)-lactate; glutathionate(1-); methylglyoxal; pyruvate

Pathway: methylglyoxal degradation I